Caption: The major mechanisms to induce ketosis. (1) After glycogen stores are exhausted during prolonged fasting, lower levels of circulating insulin signals lipolysis of endogenous adipose, resulting in a rise in circulating free fatty acids, and ketogenesis. Fatty acids are transported into liver mitochondria for synthesis of the ketone bodies acetoacetate, β-hydroxybutyrate, and acetone to a lesser degree. Ketone bodies are transported out of the mitochondria via monocarboxylate transporters (MCT) 1 and 2, enter circulation, and enter extra-hepatic mitochondria via the same MCT 1 and 2 for ketolysis. Ketone bodies are retroconverted to acetyl CoA, enter the citric acid (TCA) cycle for ATP production, and the resulting NADH and FADH2 facilitate energy production via the electron transport chain (ETC). (2) The KD’s exogenous fat substrate and restricted carbohydrate initiates an action similar to fasting by increasing circulating fatty acids and reduced insulin. During a KD, both exogenous and endogenous fatty acids are destined for ketogenesis. (3) Medium chain triglycerides are gastrointestinally digested to medium chain fatty acids, absorb across the intestinal lumen, and rapidly enter the liver via the portal vein, bypassing the lymphatic system and peripheral circulation. Medium chain fatty acids enter the ketogenesis pathway at the level of acetyl CoA. (4) Exogenous β-hydroxybutyrate esters are cleaved into β-hydroxybutyrate and 1,3 butanediol by local gut esterases. Both products enter the liver via the portal vein, enter mitochondria at the β-hydroxybutyrate or acetoacetate level of ketogenesis, and enter circulation as β-hydroxybutyrate or acetoacetate.
Paper: Dietary Neuroketotherapeutics for Alzheimer’s Disease: An Evidence Update and the Potential Role for Diet Quality. Matthew K. Taylor, et al. Nutrients. 2019 Aug;11(8):1910. PMC6722814, F1
Pathway figure: The major mechanisms to induce ketosis
